GDI1 (Homo sapiens): relations recorded in Comparative Toxicogenomics Database
Gene-to-gene relations here were derived automatically, often by joining two papers through a shared chemical. They need not mean that one gene acts on the other.

GDI1 has its expression controlled by FGF2 [PMID 37664457].
GDI1 has its state changed by ABCC1 [PMID 12018890, 23052202, 26598702]; AQP9 [PMID 15336539, 16968895, 19100828, 23563754, 25953102, 26598702]; CSF3 [PMID 22940758, 26598702]; SLC2A1 [PMID 17064664, 26598702].
GDI1 is affected by 2,3,7,8-tetrachlorodibenzodioxine [PMID 16083274]; Arsenic Trioxide [PMID 26598702]; Bisphenol B [PMID 34186270]; CGP 52608 [PMID 28238834]; N(alpha)-methyl-L-tryptophan [PMID 31054353]; Vitamin E [PMID 19244175]; benzo[a]pyrene [PMID 27901495]; bisphenol A [PMID 30903817, 34186270, 37567409]; bisphenol F [PMID 34186270]; cadmium dichloride [PMID 24527689]; carmustine [PMID 15980968]; copper(II) sulfate [PMID 19549813]; cyclosporin A [PMID 25562108]; ivermectin [PMID 32959892]; menadione [PMID 20044591]; ozone [PMID 35430440]; paracetamol [PMID 22230336]; potassium chromate [PMID 22714537]; quercetin [PMID 21632981]; urethane [PMID 28818685]; valproic acid [PMID 29154799]; vorinostat [PMID 27188386].
GDI1 is in a complex with RORA.